Reaction: [amino-group carrier protein]-C-terminal-L-glutamate (MNXM1091287) + L-lysine (MNXM1364268) = [amino-group carrier protein]-C-terminal-gamma-(L-lysyl)-L-glutamate (MNXM1091300) + H2O (WATER)
Not balanced or not checked.

The same reaction in each source database:
- Rhea: [amino-group carrier protein]-C-terminal-gamma-(L-lysyl)-L-glutamate + H2O = [amino-group carrier protein]-C-terminal-L-glutamate + L-lysine

Names: [amino group carrier protein]-lysine hydrolase
EC numbers: 3.5.1.130 ([amino group carrier protein]-lysine hydrolase)
Source identifiers: Rhea 48684
MetaNetX MNXR169266
